# C1b-C2b:*-*:C1b+C8y-C1b+C2y; C8x-C1y:*-C6a:N5y+S2x-N2x+S2x; N5y-N2x:C1b-*:C8x+C8y-C1y+C2y
KEGG reaction class RC03412 (atom-type changes at the reaction centre, the different atoms and the matched atoms)

[Substrate-product pairs]
Thiamin monophosphate / 2-[(2R,5Z)-2-Carboxy-4-methylthiazol-5(2H)-ylidene]ethyl phosphate

[Reactions]
4-Amino-5-hydroxymethyl-2-methylpyrimidine diphosphate + 2-[(2R,5Z)-2-Carboxy-4-methylthiazol-5(2H)-ylidene]ethyl phosphate <=> Diphosphate + Thiamin monophosphate + CO2 (R11312)
